Category: Hereditary Nonpolyposis Colorectal Cancer
Organism: Homo sapiens
Source: DisGeNet, disease

Members (29):
- APC, ATM, BARD1, CD44, CDH1, CDKN1B, CHEK2, CTNNA1, EPCAM, EPHX1, EXO1, FAN1, GALNT12, KRAS, MLH1, MLH3, MSH2, MSH3, MSH6, NFKBIZ, PALB2, PIK3CA, PMS1, PMS2, RPS20, SEMA4A, SMARCA4, TGFBR2, XRCC4